Organism: Pseudomonas syringae pv. tomato (strain ATCC BAA-871 / DC3000)

Member: Lipoprotein signal peptidase, gene lspA (PSPTO_0807), UniProt Q889E3, EC 3.4.23.36
  Release of signal peptides from bacterial membrane prolipoproteins. Hydrolyzes -Xaa-Yaa-Zaa-|-(S,diacylglyceryl)Cys-, in which Xaa is hydrophobic (preferably Leu), and Yaa (Ala or Ser) and Zaa (Gly or Ala) have small, neutral side chains.
  Location: Cell inner membrane; Multi-pass membrane protein
  Function: This protein specifically catalyzes the removal of signal peptides from prolipoproteins.
  Evidence for the pathway: by sequence model

Pathway: lipoprotein biosynthesis (signal peptide cleavage) (protein modification) in Pseudomonas syringae pv. tomato (strain ATCC BAA-871 / DC3000).
